B cell receptor signaling pathway
The Immunomodulatory Mechanisms of BTK Inhibition in CLL and Beyond. Qu Jiang, et al. Cancers (Basel). 2024 Nov;16(21). PMC11545099, F1

B cell receptor signaling pathway [5]. Abbreviations: BCR = B cell receptor; SYK = spleen tyrosine kinase; LYN = Lyn kinase; ITAM = immuno-receptor tyrosine-based activation motif; BTK = Bruton’s tyrosine kinase; PI3K = phosphoinositide 3-kinase; AKT = protein kinase B; PLCγ2 = phospholipase C gamma 2; P = phosphorylation; IP3 = inositol 1,4,5-trisphosphate; CaM = calmodulin; NFAT = nuclear factor of activated T cells; DAG = diacylglycerol; PKC = protein kinase C; NFκB = nuclear factor kappa-light-chain-enhancer of activated B cells; ERK = extracellular signal-regulated kinase; mTOR = mechanistic target of rapamycin. Image created in BioRender.com (accessed date 1 Oct. 2024). A list of abbreviations is included in Supplementary Table S1

Possible Homo sapiens genes, matched automatically to the figure's text: BCR, CD79A, CD79B, CD19, LYN, SYK, BTK, PLCG2, MTOR
